Curated chemical-gene interactions, Comparative Toxicogenomics Database
Organism: Carassius auratus

The compound results in decreased activity of protein:
- ACHE (PMID 11023689)

Compound: nicosulfuron (MeSH C416723)
